# Acetolactate synthase isozyme 1 large subunit (ilvB, b3671, UniProt P08142); also called AHAS-I, Acetohydroxy-acid synthase I large subunit, ALS-I

Organism: Escherichia coli K-12 MG1655
EC: 2.2.1.6
General function: Involved in magnesium ion binding
Specific function: 2 pyruvate = 2-acetolactate + CO(2)

## Pathways
Butanoate metabolism (ec00650); C5-Branched dibasic acid metabolism (ec00660); Metabolic pathways (eco01100); Pantothenate and CoA biosynthesis (ec00770); Valine, leucine and isoleucine biosynthesis (ec00290)

## Reactions
2-Acetolactate + Carbon dioxide <=> 2 Pyruvic acid (R00006; PMID 22102590)
2 Pyruvic acid => 2-Acetolactate + Carbon dioxide (R00006; PMID 22102590)

## Metabolites
(S)-2-Acetolactate; 2-Aceto-2-hydroxy-butyrate; 2-Acetolactate; 2-Ketobutyric acid; Carbon dioxide; Hydrogen ion; Pyruvic acid; Thiamine pyrophosphate

## Gene Ontology
Function: acetolactate synthase activity; adenyl nucleotide binding; binding; catalytic activity; cation binding; FAD or FADH2 binding; ion binding; magnesium ion binding; metal ion binding; nucleoside binding; purine nucleoside binding; thiamin pyrophosphate binding; transferase activity; transferase activity, transferring aldehyde or ketonic groups; vitamin binding
Process: branched chain family amino acid biosynthetic process; cellular amino acid and derivative metabolic process; cellular amino acid biosynthetic process; cellular amino acid metabolic process; cellular metabolic process; metabolic process

## References
PMID 9278503, PMID 7686882, PMID 2989781, PMID 16738553, PMID 2989782